Organism: Homo sapiens
Location: Cell membrane; Multi-pass membrane protein
General function: Involved in G-protein coupled receptor protein signaling pathway
Specific function: Receptor for interleukin-8 which is a powerful neutrophil chemotactic factor. Binding of IL-8 to the receptor causes activation of neutrophils. This response is mediated via a G-protein that activates a phosphatidylinositol-calcium second messenger system. Binds to IL-8 with high affinity. Also binds with high affinity to CXCL3, GRO/MGSA and NAP-2
Domains: 7tm_1 (PF00001)

## Associated metabolites
Calcium

## Gene Ontology
Component: cell part; integral to membrane; intrinsic to membrane; membrane part
Function: interleukin-8 receptor activity; cytokine receptor activity; molecular transducer activity; signal transducer activity; receptor activity; transmembrane receptor activity
Process: chemotaxis; response to chemical stimulus; g-protein coupled receptor protein signaling pathway; signaling; signaling pathway; cell surface receptor linked signaling pathway; response to stimulus

## References
PMID 15489334, PMID 11196695, PMID 8384312, PMID 7929358, PMID 1379593, PMID 1891716, PMID 7512557, PMID 9079638

Protein: C-X-C chemokine receptor type 2 (gene CXCR2, UniProt P25025, HMDBP07642, locus 2q35); also called CD182 antigen, CDw128b, CXC-R2, CXCR-2, GRO/MGSA receptor, High affinity interleukin-8 receptor B, IL-8 receptor type 2, IL-8R B